Candidate Homo sapiens genes, from OCR of the figure and alias matching: PUM3, VEGFA, VEGFB, VEGFC, VEGFD, PGF, NLRP3, IL1B, NFKB1, PRRT2, PRKCA, PRKCB, PRKCD, PRKCE, PRKCG, PRKCH, PRKCI, PRKCQ, PRKCZ, PRKD3, NFE2L2, SETD2, WNT1, WNT2, WNT2B, WNT3, WNT3A, WNT4, WNT6, WNT7A, WNT7B, WNT8A, WNT8B, WNT9A, WNT9B, WNT10A, WNT10B, WNT11, WNT16, WNT5A, WNT5B, MMP1, MMP2, MMP3, MMP7, MMP8, MMP9, MMP10, MMP11, MMP12, MMP13, MMP14, MMP15, MMP16, MMP17, MMP19, MMP20, MMP21, MMP23B, MMP24, MMP25, MMP26, MMP27, MMP28, KDR, FLT1, FLT4

Caption: Overview of the pathogenesis of diabetic retinopathy. Hyperglycemia drives ROS production. (A) An Overview of ALE Production. PUFAs are oxidized by ROS, producing reactive aldehydes that react with proteins, DNA and lipids, forming ALEs. Subsequently, ALEs activate apoptosis, cytokine production and retinal ischemia. (B) Overview of Cell Death. ROS overload due to hyperglycemia directly triggers the NRLP3 inflammasome, leading to pyroptosis and cytokine production, causing inflammation. ROS also activate NF-κB, upregulating MMPs that will form pores in mitochondria. This will cause cytochrome c to leak out, activating the apoptosome, which triggers apoptosis. Additionally, leaked mtDNA can trigger the inflammasome. (C) Overview of Mitochondrial Dysfunction. Hyperglycemia-induced ETC dysfunction and overload lead to excess ROS, which impede glycolysis. As a result, excess glucose is metabolized through alternative pathways, including the PKC, polyol, and hexosamine pathways. AGEs are also formed. Altogether, these trigger ROS production. (D) Neovascularization. Hyperglycemia-induced hemodynamic dysfunction causes retinal ischemia, inducing HIF-1, which drives VEGF expression and neovascularization through activation of VEGF-R. Hyperglycemia also induce NOX, which produces ROS. ROS can trigger VEGF production through the VEGF autocrine loop (depicted by bolded red arrows) and through Wnt signalling. Created in BioRender. Tuli, N. (2025) https://BioRender.com/iw0cw6w
Paper: The Central Role of Oxidative Stress in Diabetic Retinopathy: Advances in Pathogenesis, Diagnosis, and Therapy. Nicolas Tuli, et al. Diagnostics (Basel). 2026 Feb;16(3). PMC12896838, F2
Pathway figure: Pathogenesis of diabetic retinopathy
